Curated chemical-gene interactions, Comparative Toxicogenomics Database
Organism: Mus musculus

The compound results in decreased activity of protein:
- Ace, Ace2 (PMID 26851370)

The compound affects the metabolism of protein:
- Agt (PMID 27649628)

Interactions in context:
- the compound inhibits the reaction [angiotensin I (1-7) inhibits the reaction [AGT protein results in increased expression of ACE mRNA]] (PMID 33007385)
- the compound inhibits the reaction [angiotensin I (1-7) inhibits the reaction [AGT protein results in increased expression of ACE protein]] (PMID 33007385)
- the compound inhibits the reaction [angiotensin I (1-7) inhibits the reaction [AGT protein results in decreased expression of ACE2 mRNA]] (PMID 33007385)
- the compound inhibits the reaction [angiotensin I (1-7) inhibits the reaction [AGT protein results in decreased expression of ACE2 protein]] (PMID 33007385)
- the compound promotes the reaction [Silicon Dioxide results in decreased expression of ACE2 mRNA] (PMID 33007385)
- the compound inhibits the reaction [angiotensin I (1-7) inhibits the reaction [AGT protein results in increased expression of ACTA2 protein]] (PMID 33007385)
- the compound promotes the reaction [Silicon Dioxide results in increased expression of ACTA2 protein] (PMID 33007385)
- [the compound affects the metabolism of AGT protein] which results in decreased abundance of angiotensin I (1-7) (PMID 27649628)
- the compound inhibits the reaction [AGT protein results in increased abundance of angiotensin I (1-7)] (PMID 31786979)
- the compound inhibits the reaction [angiotensin I (1-7) inhibits the reaction [AGT protein results in decreased abundance of angiotensin I (1-7)]] (PMID 33007385)
- the compound inhibits the reaction [angiotensin I (1-7) inhibits the reaction [AGT protein results in decreased expression of CDH1 protein]] (PMID 33007385)
- the compound inhibits the reaction [angiotensin I (1-7) inhibits the reaction [AGT protein results in decreased expression of MAS1 protein]] (PMID 33007385)
- the compound inhibits the reaction [angiotensin I (1-7) inhibits the reaction [AGT protein results in increased expression of AGT protein]] (PMID 33007385)
- the compound inhibits the reaction [angiotensin I (1-7) inhibits the reaction [AGT protein results in increased expression of AGTR1 protein]] (PMID 33007385)
- the compound inhibits the reaction [angiotensin I (1-7) inhibits the reaction [AGT protein results in increased expression of COL3A1 protein]] (PMID 33007385)
- the compound inhibits the reaction [angiotensin I (1-7) inhibits the reaction [AGT protein results in increased expression of VIM protein]] (PMID 33007385)
- the compound inhibits the reaction [lipoxin A4 inhibits the reaction [lipopolysaccharide, E coli O55-B5 results in decreased expression of AGT protein alternative form]] (PMID 29969931)
- the compound promotes the reaction [Silicon Dioxide results in decreased expression of AGT protein alternative form] (PMID 33007385)
- N-benzyloxycarbonylprolylprolinal promotes the reaction [[the compound affects the metabolism of AGT protein] which results in decreased abundance of angiotensin I (1-7)] (PMID 27649628)
- [Silicon Dioxide co-treated with the compound] results in increased expression of AGT protein (PMID 33007385)
- the compound inhibits the reaction [lipoxin A4 promotes the reaction [lipopolysaccharide, E coli O55-B5 results in increased expression of IL10 protein]] (PMID 29969931)
- the compound inhibits the reaction [lipoxin A4 inhibits the reaction [lipopolysaccharide, E coli O55-B5 results in increased expression of IL1B protein]] (PMID 29969931)
- the compound inhibits the reaction [[lipoxin A4 co-treated with lipopolysaccharide, E coli O55-B5] results in increased expression of MAS1 mRNA] (PMID 29969931)
- the compound inhibits the reaction [lipoxin A4 inhibits the reaction [lipopolysaccharide, E coli O55-B5 results in decreased expression of MAS1 protein]] (PMID 29969931)
- the compound inhibits the reaction [lipoxin A4 inhibits the reaction [lipopolysaccharide, E coli O55-B5 results in increased activity of MPO protein]] (PMID 29969931)
- the compound inhibits the reaction [lipoxin A4 inhibits the reaction [lipopolysaccharide, E coli O55-B5 results in increased degradation of NFKBIA protein]] (PMID 29969931)
- the compound inhibits the reaction [lipoxin A4 inhibits the reaction [lipopolysaccharide, E coli O55-B5 results in increased phosphorylation of and affects the localization of RELA protein]] (PMID 29969931)
- the compound inhibits the reaction [lipoxin A4 inhibits the reaction [lipopolysaccharide, E coli O55-B5 results in increased expression of TNF protein]] (PMID 29969931)
- the compound promotes the reaction [Silicon Dioxide results in increased expression of VIM protein] (PMID 33007385)

Effects on cell and tissue processes:
- the compound inhibits the reaction [angiotensin I (1-7) inhibits the reaction [AGT protein results in increased cellular metabolic process]], in Lung, Epithelial Cells, Cell Line (PMID 33007385)
- the compound inhibits the reaction [lipoxin A4 inhibits the reaction [lipopolysaccharide, E coli O55-B5 results in increased leukocyte migration involved in inflammatory response]], in Lung (PMID 29969931)
- the compound inhibits the reaction [lipoxin A4 inhibits the reaction [[lipopolysaccharide, E coli O55-B5 affects reactive oxygen species metabolic process] which results in increased abundance of Reactive Oxygen Species]], in Lung (PMID 29969931)

Compound: 2-(1-carboxy-2-(3-(3,5-dichlorobenzyl)-3H-imidazol-4-yl)ethylamino)-4-methylpentanoic acid (MeSH C486469)
